# bZIP transcription factor complex, BATF3-JUN
Organism: Homo sapiens
Complex Portal accession: CPX-7100
Also called: BATF3-JUN transcription factor complex
Assembly: Heterodimer

Transcription factor complex which binds to a specific DNA consensus sequence to regulate transcription. The DNA recognition sequence depends on the composition of the bZIP dimer with the complex either binding to the preferred region of one of the partners or to a novel bZIP cognate site. BATF3-JUN dimers directly bind to the MYC promoter, contributing to high MYC protein levels in classical Hodgkin lymphoma and anaplastic large cell lymphoma.

Properties: Dimerization is mediated by the basic leucine-zipper (bZIP) 60-80 amino acid domain, consisting of a highly conserved DNA binding basic region and a more diversified leucine zipper dimerization region. The latter domain adopts an alpha helical structure where leucine, or leucine-like, side chains line up on the same side of the helix and interact with the alpha helix of the leucine zipper of the other family member to enable dimer formation. DNA binding specificity appears to be linked to low-affinity binding sites which guide transcription factors to their cognate target sites.

Gene Ontology: regulation of transcription by RNA polymerase II (GO:0006357); nucleus (GO:0005634); RNA polymerase II transcription regulatory region sequence-specific DNA binding (GO:0000977); DNA-binding transcription factor activity, RNA polymerase II-specific (GO:0000981); RNA polymerase II transcription regulator complex (GO:0090575)

Components:
1. JUN (Transcription factor Jun, UniProt P05412), 1 copy
2. BATF3 (Basic leucine zipper transcriptional factor ATF-like 3, UniProt Q9NR55), 1 copy

Disease: Classical Hodgkin lymphoma (CHL) [MONDO:0009348]: a B-cell lymphoma characterized histologically by the presence of large mononuclear Hodgkin cells and multinucleated Reed-Sternberg (HRS) cells.; Anaplastic large cell lymphoma (ALCL) [EFO:0003032]: a rare and aggressive peripheral T-cell non-Hodgkin lymphoma, belonging to the group of CD30-positive lymphoproliferative disorders, which affects lymph nodes and extranodal sites. It is comprised of two sub-types, based on the expression of a protein called anaplastic lymphoma kinase (ALK): ALK positive and ALK negative ALCL.
Evidence: physical interaction evidence used in manual assertion (ECO:0000353); intact:EBI-26587669
References: PMID 28186491, PMID 23661758, PMID 28659618